IL-4 receptor-IL4 complex, type II
Homo sapiens, CORUM

The same complex has also been identified by binding and affinity-labeling assays in HEK293T cells (PMID:8910586). The receptor complex IL-4Ralpha-IL-13Ralpha efficiently binds either IL-4 or IL-13. IL-4 more efficiently cross-links to IL-4Ralpha, whereas IL-13 more efficiently cross-links to IL-13Ralpha. IL-4 and IL-13 can compete for the same binding sites on the receptor complex. (PMID:8910586)

Synonyms: IL4-IL4R-IL13RA1 complex
Functions: regulation of cytokine production; interleukin-4 receptor activity; immune response; cytokine-mediated signaling pathway; positive regulation of T-helper 2 cell differentiation; regulation of receptor signaling pathway via JAK-STAT; regulation of inflammatory response; response to interleukin-4
Drugs: The monoclonal antibody dupilumab is an interleukin-4 receptor alpha subunit (IL4R) antagonist that disrupts IL-4 and IL-13 signaling to inhibit the production of pro-inflammatory cytokines (PMID: 37283511).
Cell line: in vitro, human cDNAs expressed in insect cells
Purification: cross-linking study; x-ray crystallography
Reference: PMID 18243101

Subunits (3):
- IL13RA1 (interleukin 13 receptor subunit alpha 1): Interleukin-13 receptor subunit alpha-1
- IL4 (interleukin 4): Interleukin-4
- IL4R (interleukin 4 receptor): Interleukin-4 receptor subunit alpha
